MNXR178466: RXN0-5464.c

Reaction: CCCP + EG10603-MONOMER = CPLX0-7743
Not balanced or not checked.
Compounds:
- CCCP (MNXM1108232; seedM:cpd08041), C9H4ClN4, charge -1, SMILES N#CC(C#N)=N[N-]C1=CC=CC(Cl)=C1
- EG10603-MONOMER (MNXM511675; seedM:cpd29220)
- CPLX0-7743 (MNXM507157; seedM:cpd29148)

The same reaction in each source database:
- ModelSEED rxn28725 (RXN0-5464.c): CCCP + EG10603-MONOMER = CPLX0-7743
